References for The Human Coronavirus ns12.9 Viroporin (ns12.9) Family (TC 1.A.49)

Ayele, A.G., E.F. Enyew, and Z.D. Kifle. (2021). Roles of existing drug and drug targets for COVID-19 management. Metabol Open 11: 100103.
Zhang R., Wang K., Ping X., Yu W., Qian Z., Xiong S. and Sun B. (2015). The ns12.9 Accessory Protein of Human Coronavirus OC43 Is a Viroporin Involved in Virion Morphogenesis and Pathogenesis. J Virol. 89(22):11383-95.